MNXR151758: L-tyrosine,tetrahydrobiopterin:oxygen oxidoreductase(3-hydroxylating)

Reaction: (6R)-L-erythro-5,6,7,8-tetrahydrobiopterin + O2 + L-tyrosine = L-dopa + (4aS,6R)-4a-hydroxy-L-erythro-5,6,7,8-tetrahydrobiopterin
Mass and charge balanced.
EC numbers: 1.14.16.2 (tyrosine 3-monooxygenase)

The same reaction in each source database:
- KEGG R07212 (L-tyrosine,tetrahydrobiopterin:oxygen oxidoreductase(3-hydroxylating)): L-Tyrosine + Tetrahydrobiopterin + Oxygen <=> 3,4-Dihydroxy-L-phenylalanine + 4a-Hydroxytetrahydrobiopterin
- Rhea 18201: (6R)-L-erythro-5,6,7,8-tetrahydrobiopterin + L-tyrosine + O2 = (4aS,6R)-4a-hydroxy-L-erythro-5,6,7,8-tetrahydrobiopterin + L-dopa
- ModelSEED rxn04990 (L-tyrosine,tetrahydrobiopterin:oxygen oxidoreductase(3-hydroxylating); L-tyrosine,tetrahydrobiopterin:oxygen; R07212; oxidoreductase(3-hydroxylating)): O2 + L-Tyrosine + Tetrahydrobiopterin = L-Dopa + 4a-Hydroxytetrahydrobiopterin
- ModelSEED rxn47244: O2 + L-Tyrosine + Tetrahydrobiopterin = L-Dopa + 4alpha-hydroxy-5,6,7,8-tetrahydrobiopterin
- VMH TYR3MO2: O2 + 5,6,7,8-tetrahydrobiopterin + L-tyrosine => L-dopa + 4a-hydroxytetrahydrobiopterin
